multidrug efflux pump
KEGG ortholog K18296
Symbol: mexD

Modules
Multidrug resistance, efflux pump MexCD-OprJ (M00639)

Functional classification
KEGG Orthology (KO) > Brite Hierarchies > Protein families: signaling and cellular processes > Transporters
KEGG Orthology (KO) > Brite Hierarchies > Protein families: signaling and cellular processes > Antimicrobial resistance genes
Transporters > Other transporters > Electrochemical potential-driven transporters
Antimicrobial resistance genes > Gene sets > Multipdrug resistance modules > Multidrug resistance, efflux pump MexCD-OprJ

Genes in model organisms
Pseudomonas aeruginosa PAO1: mexD

Cross-references
COG: COG0841
TC: 2.A.6.2.15

References
Poole K et al. Overexpression of the mexC-mexD-oprJ efflux operon in nfxB-type multidrug-resistant strains of Pseudomonas aeruginosa. Mol Microbiol 21:713-24 (1996) PMID:8878035
Depardieu F et al. Modes and modulations of antibiotic resistance gene expression. Clin Microbiol Rev 20:79-114 (2007) PMID:17223624
